Drug: Ampiroxicam (JP19/INN)
KEGG drug D01397
Also called: Flucam (TN)

## Properties
* Formula: C20H21N3O7S
* Exact mass: 447.1100
* Mol weight: 447.46

## Efficacy
* Analgesic, Anti-inflammatory, Antirheumatic, COX inhibitor

## Targets
* PTGS1 (COX1)
* PTGS2 (COX2)

## Pathways of the targets
* Arachidonic acid metabolism (hsa00590)

## Metabolism
* Enzyme: CYP2C9

## Class
* Anti-inflammatory
* DG01504  Nonsteroidal anti-inflammatory drug (NSAID)
* DG01910  Anti-inflammatory drug, oxicams
* Metabolizing enzyme substrate
* DG01642  CYP2C9 substrate

## Classification
* Drug groups > Anti-inflammatory > DG01504  Nonsteroidal anti-inflammatory drug (NSAID) > DG01910  Anti-inflammatory drug, oxicams
* Drug groups > Metabolizing enzyme substrate > DG01642  CYP2C9 substrate
* Target-based classification of drugs > Enzymes > Oxidoreductases (EC1) > Prostaglandin synthase > PTGS1 (COX1)
* Target-based classification of drugs > Enzymes > Oxidoreductases (EC1) > Prostaglandin synthase > PTGS2 (COX2)
* Drugs listed in the Japanese Pharmacopoeia > Chemicals
* Drug metabolizing enzymes and transporters [br08309.html] > Drug metabolizing enzymes
* Prodrugs [br08324.html]

## Comment
* Oxicams
* Active form of prodrug: Piroxicam

## Cross-references
* CAS: 99464-64-9
* PubChem: 7848460
* ChEBI: 31210
* LigandBox: D01397
* J-GLOBAL: J366.317E
